Pathway: L-arginine biosynthesis
Organism: Aspergillus niger

Class: Amino-acid biosynthesis

Sub-pathway: L-arginine from L-ornithine and carbamoyl phosphate
Step 1 of 3: Ornithine carbamoyltransferase, mitochondrial, gene argB, UniProt P11066, EC 2.1.3.3
  carbamoyl phosphate + L-ornithine = L-citrulline + phosphate + H(+) [RHEA:19513]
  Location: Mitochondrion matrix
